# TRY6 regulon

Organism: Candida albicans SC5314
Source: YEASTRACT+
Targets: 76 genes: 0 with DNA binding evidence, 76 with expression evidence, 0 with both
Sign: positive means that the factor raises the gene's expression

Microarray analysis - wt vs TF mutant (indirect evidence; PMID 22359502). Strain SC5314. Condition: Spider medium. Genes negatively regulated (23):
AGP2, ALS1, AOX2, C4_01340W_A, CR_08260C_A, HWP2, HYR3, IFF3, PGA10, PGA12, PGA19, PGA26, PGA30, PGA31, PGA34, PGA37, PGA39, PGA42, PGA44, PHO89, RHR2, SCW4, UEC1

Microarray analysis - WT vs TF Deletion (indirect evidence; PMID 22359502). Strain DAY185. Condition: Grown from overnight YPD cultures and inoculated into 50 ml Spider medium at OD 0.2 for 8 hours at 37°C with 220-rpm agitation. Transcription factor gene deletion. Genes positively regulated (6):
CWP419, CSA1, CSH1, PGA7, SCW11, YWP1

Microarray analysis - wt vs TF mutant (indirect evidence; PMID 22359502). Strain SC5314. Condition: Spider medium. Genes positively regulated (2):
CSR1, ZRT2

Microarray analysis - WT vs TF Deletion (indirect evidence; PMID 22359502). Strain DAY185. Condition: Grown from overnight YPD cultures and inoculated into 50 ml Spider medium at OD 0.2 for 8 hours at 37°C with 220-rpm agitation. Transcription factor gene deletion. Genes negatively regulated (45):
ADH1, ADH5, ALS3, C1_05160C_A, C1_08350C_A, C1_11320C_A, C1_12910W_A, C2_00940W_A, C3_00170C_A, C4_04250W_A, C7_01510W_A, CAP1, CHK1, CPH2, CZF1, ECE1, ECM331, EXG2, GAL1, GPI2, HGT6, HWP1, HYR1, IHD1, KIP4,
PBR1, PCK1, PGA23, PGA45, PGA48, PGA54, PGA55, PIN3, PLB3, RNR22, SAP4, SAP5, SAP6, SOD5, SOD6, SUN41, TEC1, UME6, UPC2, YHB1

Systematic name: C3_06790W_A
Product: Try6p
